Urah (MGI:MGI:1916142)
Organism: Mus musculus
Type: Gene Ontology causal activity model

Annotated activities:
- Urah has hydrolase activity [PMID 16462750]
Other statements:
- Urah (located in mitochondrion (part of brain)) [PMID 14651853]
- Urah (located in mitochondrion (part of heart)) [PMID 14651853]
- Urah (located in mitochondrion (part of liver)) [PMID 14651853]
- Urah (located in mitochondrion (part of metanephros)) [PMID 14651853]